MAD2L1BP: innate immunity interactions
Curated in InnateDB. Organism: Homo sapiens.

MAD2L1BP interacts with TRIP13 (physical association). pull down, T cell, embryonic kidney cell line, PMID 16189514; affinity chromatography technology, PMID 16189514